Relations of Homo sapiens CORIN in Comparative Toxicogenomics Database, through Pathway Commons
This database curates links between chemicals and genes. Its gene-to-gene pairs are inferred by rule, often only because both genes are linked to the same chemical, so the cited papers may not show a direct effect.

CORIN is affected by 3,3',5,5'-tetrabromobisphenol A [PMID 31326446]; Arsenic [PMID 25304211]; Arsenic Trioxide [PMID 26705709]; CGP 52608 [PMID 28238834]; Tetrachlorobisphenol A [PMID 31326446]; aflatoxin B1 [PMID 27153756, 30157460]; all-trans-retinoic acid [PMID 21934132]; benzo[a]pyrene [PMID 27901495, 30157460]; benzo[e]pyrene [PMID 30157460]; bisphenol A [PMID 28505145, 31601247]; daunorubicin [PMID 26537877, 28940058]; decabromodiphenyl ether [PMID 31326446]; doxorubicin [PMID 26537877, 28940058, 29803840]; fulvestrant [PMID 31601247]; methapyrilene [PMID 30157460]; mitoxantrone [PMID 26537877, 28940058]; nickel atom [PMID 24768652]; paracetamol [PMID 29067470]; progesterone [PMID 20864642, 21795739]; sunitinib [PMID 31533062]; testosterone undecanoate [PMID 19074003]; triadimefon [PMID 26705709]; triclosan [PMID 30510588]; triphenyl phosphate [PMID 28934090].
CORIN is in a complex with RORA.